A biosynthetic gene cluster
Organism: Streptomyces mirabilis (NCBI taxon 68239)
Biosynthetic class: ribosomal, RiPP
Locus: FONR01000003.1, positions 396027-407939
Annotation: completeness unknown, quality questionable.

Genes, in cluster order
SAMN02787118_103369 (SFF02396.1; 224 aa, - strand): two component transcriptional regulator, LuxR family. predicted role: regulatory
SAMN02787118_103370 (SFF02417.1; 440 aa, - strand): poly-gamma-glutamate synthesis protein (capsule biosynthesis protein)
SAMN02787118_103371 (SFF02446.1; 243 aa, - strand): Protein-disulfide isomerase
SAMN02787118_103372 (SFF02470.1; 174 aa, - strand): Methylamine utilisation protein MauE
SAMN02787118_103373 (SFF02493.1; 289 aa, - strand): ABC-2 type transport system permease protein. predicted role: transport
SAMN02787118_103374 (SFF02515.1; 321 aa, - strand): ABC-2 type transport system ATP-binding protein. predicted role: transport
SAMN02787118_103375 (SFF02531.1; 163 aa, - strand): Transglutaminase-like superfamily protein. predicted role: biosynthetic; domains PF13471
SAMN02787118_103376 (SFF02555.1; 87 aa, - strand): Coenzyme PQQ synthesis protein D (PqqD). predicted role: biosynthetic, additional; domains Lasso_Fused_RRE, Stand_Alone_Lasso_RRE, PF05402
SAMN02787118_103377 (SFF02575.1; 613 aa, - strand): asparagine synthase (glutamine-hydrolysing). predicted role: biosynthetic; domains Asn_synthase
SAMN02787118_103378 (SFF02595.1; 77 aa, - strand): hypothetical protein
SAMN02787118_103379 (SFF02612.1; 250 aa, - strand): ABC-2 family transporter protein
SAMN02787118_103380 (SFF02632.1; 315 aa, - strand): ABC-2 type transport system ATP-binding protein. predicted role: transport
SAMN02787118_103381 (SFF02653.1; 377 aa, - strand): Signal transduction histidine kinase. predicted role: regulatory
SAMN02787118_103382 (SFF02673.1; 230 aa, + strand): DNA-binding response regulator, NarL/FixJ family, contains REC and HTH domains. predicted role: regulatory

References: PMID 29974638

This cluster makes MS-271 (MIBiG BGC0001674).

Compounds
MS-271: bioactivity: antiviral